Pathway figure: Existence of both positive and negative feedback loop between PITX2 and Wnt signaling pathway is depicted schematically in this hypothetical model
Paper: Wnt/β-Catenin Pathway Is Regulated by PITX2 Homeodomain Protein and Thus Contributes to the Proliferation of Human Ovarian Adenocarcinoma Cell, SKOV-3. Moitri Basu, et al. J Biol Chem. 2013 Feb 8;288(6):4355-4367. PMC3567686, F9
Possible Homo sapiens genes, matched automatically to the figure's text: FZD3, WNT1, FZD5, FZD10, FZD2, FZD6, WNT9A, FZD1, WNT4, WNT16, WNT2B, WNT5B, WNT2, PITX2, WNT3A, WNT3, FZD9, WNT9B, WNT11, WNT8B, WNT10A, FZD7, FZD4, WNT5A, FZD8, WNT7B, WNT10B, WNT8A, WNT7A, WNT6
